A KEGG ortholog group

Reactions catalysed:
  Carbamoyl phosphate + Oxamate <=> Orthophosphate + Oxalureate (R02937)

Pathways:
  Purine metabolism (map00230)
  Metabolic pathways (map01100)
  Microbial metabolism in diverse environments (map01120)

This ortholog is oxamate carbamoyltransferase subunit AllG.
KEGG ortholog K28794
Symbol: allG
EC: 2.1.3.5

Genes in model organisms:
  Escherichia coli K-12 MG1655: ylbE
